MNXR105214: 4-methyl-2-oxopentaoate dehydrogenase (ferredoxin)

Reaction: 3-methylbutanoyl-CoA (MNXM1363975) + CO2 (MNXM13) + Ferredoxin (reduced form 4:2) (MNXM145542) = Ferredoxin (oxidized form 4:2) (MNXM145541) + 4-methyl-2-oxopentanoate (MNXM404) + CoA (MNXM727276)
Not balanced or not checked.
Compounds:
- 3-methylbutanoyl-CoA (MNXM1363975; chebi:57345), C26H40N7O17P3S, charge -4, SMILES CC(C)CC(=O)SCCNC(=O)CCNC(=O)[C@H](O)C(C)(C)COP(=O)([O-])OP(=O)([O-])OC[C@H]1O[C@@H](N2C=NC3=C2N=CN=C3N)[C@H](O)[C@@H]1OP(=O)([O-])[O-]
- CO2 (MNXM13; chebi:16526), CO2, charge 0, SMILES O=C=O
- Ferredoxin (reduced form 4:2) (MNXM145542; biggM:fdxr_42)
- Ferredoxin (oxidized form 4:2) (MNXM145541; biggM:fdxo_42)
- 4-methyl-2-oxopentanoate (MNXM404; chebi:17865), C6H9O3, charge -1, SMILES CC(C)CC(=O)C(=O)[O-]
- CoA (MNXM727276; chebi:57287), C21H32N7O16P3S, charge -4, SMILES CC(C)(COP(=O)([O-])OP(=O)([O-])OC[C@H]1O[C@@H](N2C=NC3=C2N=CN=C3N)[C@H](O)[C@@H]1OP(=O)([O-])[O-])[C@@H](O)C(=O)NCCC(=O)NCCS

The same reaction in each source database:
- BiGG VOR1b (4-methyl-2-oxopentaoate dehydrogenase (ferredoxin)): CO2 CO2 + H+ + Isovaleryl-CoA + Ferredoxin (reduced form 4:2) = 4-Methyl-2-oxopentanoate + Coenzyme A + Ferredoxin (oxidized form 4:2)
